Reaction: butanal (MNXM1017) + NAD(P) (MNXM137) + CoA (MNXM727276) = butanoyl-CoA (MNXM1104300) + NAD(P)H (MNXM162231)
Not balanced or not checked.
Compounds:
- butanal (MNXM1017; chebi:15743), C4H8O, charge 0, SMILES CCCC=O
- NAD(P) (MNXM137; metacycM:NAD-P-OR-NOP), C21H25N7O14P2*, charge -1, SMILES [*]O[C@@H]1[C@H](O)[C@@H](COP(=O)([O-])OP(=O)([O-])OC[C@H]2O[C@@H]([N+]3=CC=CC(C(N)=O)=C3)[C@H](O)[C@@H]2O)O[C@H]1N1C=NC2=C(N)N=CN=C21
- CoA (MNXM727276; chebi:57287), C21H32N7O16P3S, charge -4, SMILES CC(C)(COP(=O)([O-])OP(=O)([O-])OC[C@H]1O[C@@H](N2C=NC3=C2N=CN=C3N)[C@H](O)[C@@H]1OP(=O)([O-])[O-])[C@@H](O)C(=O)NCCC(=O)NCCS
- butanoyl-CoA (MNXM1104300; chebi:57371), C25H38N7O17P3S, charge -4, SMILES CCCC(=O)SCCNC(=O)CCNC(=O)[C@H](O)C(C)(C)COP(=O)([O-])OP(=O)([O-])OC[C@H]1O[C@@H](N2C=NC3=C2N=CN=C3N)[C@H](O)[C@@H]1OP(=O)([O-])[O-]
- NAD(P)H (MNXM162231; metacycM:NADH-P-OR-NOP), C21H26N7O14P2*, charge -2, SMILES [*]O[C@@H]1[C@H](O)[C@@H](COP(=O)([O-])OP(=O)([O-])OC[C@H]2O[C@@H](N3C=CCC(C(N)=O)=C3)[C@H](O)[C@@H]2O)O[C@H]1N1C=NC2=C1N=CN=C2N

The same reaction in each source database:
- MetaCyc: 1-butanal + coenzyme A + NAD(P)+ <=> butanoyl-CoA + NAD(P)H + H+
- ModelSEED: CoA + Butanal + NAD-P-OR-NOP = H+ + Butyryl-CoA + NADH-P-OR-NOP

Names: butanal:NAD(P)+ oxidoreductase (CoA-acylating); BUTANAL-DEHYDROGENASE-RXN.c; butanal dehydrogenase
EC numbers: 1.2.1.57 (butanal dehydrogenase)
Source identifiers: MetaCyc BUTANAL-DEHYDROGENASE-RXN, ModelSEED rxn19244
MetaNetX MNXR115741
